Complex: Ticam2-Tlr2-Tlr4 complex
Organism: Mus musculus
Source: CORUM 5.0

Subunits:
Ticam2
Tlr2
Tlr4